VDAC3: innate immunity interactions
Curated in InnateDB. Organism: Homo sapiens.

- RNF2 interacts with VDAC3 (physical association). coimmunoprecipitation, epithelial cell, prostate gland, PMID 24457600; affinity chromatography technology, PMID 24457600